EC 1.1.1.397: beta-methylindole-3-pyruvate reductase (BRENDA)
Reaction: (2S,3R)-2-hydroxy-3-(indol-3-yl)butanoate + NAD+ = (R)-3-(indol-3-yl)-2-oxobutanoate + NADH + H+
Class: Oxidoreductases > Acting on the CH-OH group of donors > With NAD+ or NADP+ as acceptor
Synonyms: ind2
MetaCyc pathways: indolmycin biosynthesis

Protein in Streptomyces griseus subsp. griseus: ind2 (A0A0D4BSN8) [Du 2015]
Natural substrates and products in Streptomyces griseus subsp. griseus: (2S,3R)-2-hydroxy-3-(indol-3-yl)butanoate + NAD+ -> (R)-3-(indol-3-yl)-2-oxobutanoate + NADH + H+ [Du 2015]
Cloning in Streptomyces griseus subsp. griseus: expressed in Escherichia coli BW25113 cells [Du 2015]
Names used in Streptomyces griseus subsp. griseus: ind2 [Du 2015]

Protein in Streptomyces griseus subsp. griseus ATCC 12648: ind2 (A0A0D4BSN8) [Du 2015]
Natural substrates and products in Streptomyces griseus subsp. griseus ATCC 12648: (2S,3R)-2-hydroxy-3-(indol-3-yl)butanoate + NAD+ -> (R)-3-(indol-3-yl)-2-oxobutanoate + NADH + H+ [Du 2015]

References:
[Du 2015] Du, Y.; Alkhalaf, L.; Ryan, K. In vitro reconstitution of indolmycin biosynthesis reveals the molecular basis of oxazolinone assembly (2015), Proc. Natl. Acad. Sci. USA, 112, 2717-2722.